Relations of Homo sapiens HIVEP3 in Comparative Toxicogenomics Database, through Pathway Commons
This database curates links between chemicals and genes. Its gene-to-gene pairs are inferred by rule, often only because both genes are linked to the same chemical, so the cited papers may not show a direct effect.

HIVEP3 has its expression controlled by INS [PMID 28628672]; NOG [PMID 27188386].
HIVEP3 is affected by 17beta-estradiol [PMID 22574217, 31614463]; 3-isobutyl-1-methyl-7H-xanthine [PMID 28628672]; 4,4'-sulfonyldiphenol [PMID 28628672, 31601247]; Aflatoxin B2 alpha [PMID 30157460]; Arsenic [PMID 25304211]; CGP 52608 [PMID 28238834]; N(alpha)-methyl-L-tryptophan [PMID 31054353]; Vincristine [PMID 23649840]; acrolein [PMID 32699268]; aflatoxin B1 [PMID 30157460]; all-trans-retinoic acid [PMID 21934132]; alpha phellandrene [PMID 25075043]; alpha-pinene [PMID 32699268]; aristolochic acid A [PMID 33212167]; benzo[a]pyrene [PMID 27901495, 30157460]; benzo[e]pyrene [PMID 30157460]; bisphenol A [PMID 31601247]; bisphenol F [PMID 28628672]; cisplatin [PMID 27392435]; dexamethasone [PMID 25047013, 28628672]; dorsomorphin [PMID 27188386]; entinostat [PMID 26272509, 27188386]; formaldehyde [PMID 27905399]; indometacin [PMID 28628672]; methapyrilene [PMID 30157460].
HIVEP3 is affected by methyl methanesulfonate [PMID 23649840]; methylmercury compound [PMID 22129749]; ozone [PMID 32699268]; perfluorooctanoic acid [PMID 25868421]; propanal [PMID 26079696]; silicon dioxide [PMID 23806026]; sodium arsenite [PMID 34032870]; succimer [PMID 26378955]; sulforaphane [PMID 31838189]; sunitinib [PMID 31533062]; valproic acid [PMID 21427059, 23179753, 25192806, 28001369]; volatile organic compound [PMID 32699268].
HIVEP3 is in a complex with RORA.